2-Aminoadipic Acid as a Marker of Cardiovascular and Metabolic Diseases
Metabolite 2-aminoadipic acid: implications for metabolic disorders and therapeutic opportunities. Weiyan Shi, et al. Front Pharmacol. 2025;16(NA). PMC12106402, F2

(A) 2-Aminoadipic Acid as a Marker of Cardiovascular and Metabolic Diseases.2-AAA is positively correlated with glycoxidative damage, insulin release, and body mass index (BMI), and negatively correlated with high-density lipoprotein cholesterol (HDL-C) and insulin sensitivity. (B) Potential Mechanisms of 2-AAA in Insulin Secretion and Lipolysis. This schematic illustrates the proposed pathways by which 2-AAA affects insulin secretion and lipolysis. The primary sites of 2-AAA action are pancreatic β-cells and adipocytes. In pancreatic β-cells, 2-AAA facilitates insulin secretion by regulating the transcription of crucial genes involved in insulin production (Ins1 and Ins2), glucose uptake (Glut2), glucose metabolism (Gck, Pcx), and insulin biosynthesis. Additionally, in adipocytes, 2-AAA overstimulates β3-adrenergic receptor signaling, leading to enhanced lipolysis and thermogenesis

Possible Homo sapiens genes, matched automatically to the figure's text: CD36, FAT1, FBN1, CA2, SLC25A20, SLC2A2, GCK, MAP4K2, FAM20C, ADRB3, PRKAR1A, PRKAR1B, PRKAR2A, PRKAR2B, PRKACA, PRKACB, PRKACG, LIPE, CRK, MAPK14, MAPK1, AIMP2, GRAP2, AHSA1, POLDIP2, MAPK11, MAPK12, MAPK13, FOXM1, UCP1
